Pathway: thiamine diphosphate biosynthesis
Organism: Xanthomonas campestris pv. campestris (strain B100)

Class: Cofactor biosynthesis

Member: Phosphomethylpyrimidine synthase, gene thiC (xcc-b100_0879), UniProt B0RP37, EC 4.1.99.17
  5-amino-1-(5-phospho-beta-D-ribosyl)imidazole + S-adenosyl-L-methionine = 4-amino-2-methyl-5-(phosphooxymethyl)pyrimidine + CO + 5'-deoxyadenosine + formate + L-methionine + 3 H(+) [RHEA:24840]
  Cofactors: [4Fe-4S] cluster
  Function: Catalyzes the synthesis of the hydroxymethylpyrimidine phosphate (HMP-P) moiety of thiamine from aminoimidazole ribotide (AIR) in a radical S-adenosyl-L-methionine (SAM)-dependent reaction.
  Evidence for the pathway: by sequence model
Member: Thiazole synthase, gene thiG (xcc-b100_1028), UniProt B0RPJ1, EC 2.8.1.10
  [ThiS sulfur-carrier protein]-C-terminal-Gly-aminoethanethioate + 2-iminoacetate + 1-deoxy-D-xylulose 5-phosphate = [ThiS sulfur-carrier protein]-C-terminal Gly-Gly + 2-[(2R,5Z)-2-carboxy-4-methylthiazol-5(2H)-ylidene]ethyl phosphate + 2 H2O + H(+) [RHEA:26297]
  Location: Cytoplasm
  Evidence for the pathway: by sequence model
